An enzyme

Name of this enzyme: Transferred to 5.4.2.1
EC 2.7.5.3
Class: Transferases > Transferring phosphorus-containing groups > Phosphotransferases with regeneration of donors, apparently catalysing intramolecular transfers (deleted sub-subclass)

## Comment
- Transferred entry: phosphoglyceromutase. Now EC 5.4.2.1, phosphoglycerate mutase

## History
- EC 2.7.5.3 created 1961, deleted 1984
